Regulated entity: HCN1
Type: protein
Organism: Homo sapiens
Identifier: O60741
Protein name: Potassium/sodium hyperpolarization-activated cyclic nucleotide-gated channel 1

Curated causal relations that act on it:
REST (RE1-silencing transcription factor) represses the expression of HCN1 by transcriptional regulation.
  Evidence (PMID 21905079; neuron): Levels of NRSF and its physical binding to the Hcn1 gene were augmented after SE, resulting in repression of HCN1 expression and HCN1-mediated currents (I(h) ), and reduced I(h) -dependent resonance in hippocampal CA1 pyramidal cell dendrites.